Brief diagram of the PERK signalling pathway
PERK signaling pathway in bone metabolism: Friend or foe?. Jiachao Guo, et al. Cell Prolif. 2021 Apr;54(4):e13011. PMC8016635, F1

A brief diagram of the PERK signalling pathway. While ER stress is induced, unfolded protein competitively binds to BIP, causing BIP to dissociate from PERK and PERK is then phosphorylated. Phosphorylated PERK is activated and makes the downstream Nrf2 dislocate with Keap1 and activate, the activity of CaN increase, elF2α, DAG and FOXO1 phosphorylate, and they further play different roles respectively. Green squares indicate the expression of the genes

Candidate Homo sapiens genes, from OCR of the figure and alias matching: KEAP1, EIF2A, FOXO1, INSR, MTOR, GCLC, ATF4, ATG7
Candidate Mus musculus genes, from OCR of the figure and alias matching: Keap1, Eif2a, Foxo1, Insr, ras, Mtor, Gclc, Atf4, Atg7
